pyridoxal (Homo sapiens): relations recorded in HumanCyc
These relations were computed from reaction records, so a cited paper may support only one of the underlying steps.

pyridoxal is produced from pyridoxal 5'-phosphate(2-) [PMID 6380540, 14522954].